PdxQ3 regulon
Azorhizobium caulinodans ORS 571, RegPrecise 3

Biological process: Pyridoxine/pyridoxal homeostasis
Regulator family: GntR/MocR
Regulator locus tag: AZC_4467
Regulog: PdxQ3 - Rhizobiales
Regulator type: Transcription factor
Size: 1 genes in 1 operons
Method: comparative genomics reconstruction; positions are relative to the first gene's start codon

Regulated operons:
Operon COG5457
  Site: ATTGCTCC-(1)-AGTGCAAT-(6)-ATTGCGCT at -98 (score 10.7)
  COG5457 (AZC_4466): Uncharacterized conserved small protein
